MNXR131810: carboxylesterase

Reaction: 4-((4-Carboxybutyl)amino)piperidine-1-carboxylic acid + SN-38 = 7-Ethyl-10-[4-N-(5-aminopentanoic acid)-1-piperidino] carbonyloxycamptothecin + H2O
Not balanced or not checked.
Compounds:
- 4-((4-Carboxybutyl)amino)piperidine-1-carboxylic acid (MNXM166293; sabiorkM:28476)
- SN-38 (MNXM735019; chebi:8988), C22H20N2O5, charge 0, SMILES CCC1=C2C=C(O)C=CC2=NC2=C1CN1C(=O)C3=C(C=C21)[C@@](O)(CC)C(=O)OC3
- 7-Ethyl-10-[4-N-(5-aminopentanoic acid)-1-piperidino] carbonyloxycamptothecin (MNXM166675; sabiorkM:28477)
- H2O (WATER; mnx:WATER), H2O, charge 0, SMILES [H]O[H]
EC numbers: 3.1.1.1 (carboxylesterase)

The same reaction in each source database:
- SABIO-RK 13171: H2O + 7-Ethyl-10-[4-N-(5-aminopentanoic acid)-1-piperidino] carbonyloxycamptothecin = SN-38 + 4-((4-Carboxybutyl)amino)piperidine-1-carboxylic acid
